MNXR195163: glycine hydroxymethyltransferase

Reaction: (6S)-5-formyl-5,6,7,8-tetrahydrofolate + holo-SHMT-Glycine = Enzyme-Glycine-5-Formyltetrahydrofolate complex
Not balanced or not checked.
Compounds:
- (6S)-5-formyl-5,6,7,8-tetrahydrofolate (MNXM1091982; chebi:57457), C20H21N7O7, charge -2, SMILES NC1=NC2=C(C(=O)N1)N(C=O)[C@@H](CNC1=CC=C(C(=O)N[C@@H](CCC(=O)[O-])C(=O)[O-])C=C1)CN2
- holo-SHMT-Glycine (MNXM1137479; sabiorkM:32148)
- Enzyme-Glycine-5-Formyltetrahydrofolate complex (MNXM1137478; sabiorkM:32147)
EC numbers: 2.1.2.1 (glycine hydroxymethyltransferase)

The same reaction in each source database:
- SABIO-RK 15779: 5-Formyltetrahydrofolate + holo-SHMT-Glycine = Enzyme-Glycine-5-Formyltetrahydrofolate complex
